LimeMap: a comprehensive map of lipid mediator metabolic pathways
LimeMap: a comprehensive map of lipid mediator metabolic pathways. Akinori Nishi, et al. NPJ Syst Biol Appl. 2021;7:6. PMC7840682, Fig. 2

a Fold changes in lipid mediators induced by polyI:C versus control treatment, mapped in SBML format using CellDesigner. Metabolites not included and not detected are shown as small grey circles and larger grey circles, respectively. Metabolites showing a log2 fold change (polyI:C/saline) > 0.3 or < -0.3 (P < 0.05) are drawn with a thick outline; related enzymes/receptors are highlighted. Lines with an arrow show a metabolic reaction; lines with an open circle, connected to a metabolic reaction, show an enzymatic reaction. The receptor, ion channel, and enzymes associated with the pathway of changed lipid mediator profile is indicated by light green and light yellow symbols, respectively. The receptor, ion channel, and enzyme associated with the pathway of significantly changed lipid mediator between polyI:C and saline are drawn with a thick outline. b Mean (± s.e.m) amounts of lipid mediator measured in plasma after saline (blue column) and polyI:C (red column) treatment were mapped in GML format using VANTED. Metabolites not included and not detected in the analysis are shown as small black circles and grey squares, respectively. Lines with arrows show a metabolic reaction. Colors indicate the metabolite grouping for lipid derived mediators: red; AA, purple; LA, salmon pink; GLA and EDA, blue; DGLA, pink; Lyso-PAF and PAF, orange; AEA, yellow; ALA, light green; EPA, and light blue; DHA. **P < 0.01, *P < 0.05.
